Pathway figure: Synergistic network of phosphate metabolism and cellular homeostasis [48,50,51,56,59]
Paper: Multilayered Regulation of Fungal Phosphate Metabolism: From Molecular Mechanisms to Ecological Roles in the Global Phosphorus Cycle. Yanan Tan, et al. Life (Basel). 2025 Nov;15(11). PMC12653687, F3

Caption: Synergistic network of phosphate metabolism and cellular homeostasis [48,50,51,56,59]. The solid arrow (→) indicates conversion or activation; the dashed arrow (- - →) indicates transport; the T-bar arrow (⊥) indicates inhibition. In the vacuole, the VTC complex (VTC2/3, VTC4) synthesizes polyphosphate (poly P) using ATP, while PPX1/PPN1 hydrolyze poly P into inorganic phosphate (Pi). Pi is released to the cytoplasm via PHO91 and exported by XPR1. Cytoplasmic Pi regulates this pathway: high Pi inhibits the nuclear entry of PHO4, whereas low Pi allows PHO4 to enter the nucleus and activate VTC and PHO91, forming a feedback loop. IP7 and SPX proteins participate in this regulation, which is essential for maintaining metal ion balance, energy metabolism, lipid metabolism, and stress response
